NUDT4P2 (Homo sapiens): relations recorded in Comparative Toxicogenomics Database

NUDT4P2 is affected by ethylparaben [PMID 37690743].